# Neriifolin
KEGG compound C08876
Also called: Digitoxigenin 3-(alpha-L-thevetoside)

[Properties]
  Formula: C30H46O8
  Exact mass: 534.3193
  Mol weight: 534.68

[Classification]
  Compounds with biological roles > Steroids > 23-Carbon atoms > Cardanolide derivatives
  Lipids > ST  Sterol lipids > ST01 Sterols > ST0112 Cardanolides and derivatives
  Phytochemical compounds > Terpenoids > Steroids > Cardanolide
  Glycosides > O-glycosides > Cardiac glycosides

[Cross-references]
  CAS: 466-07-9
  PubChem: 11069
  ChEBI: 7522
  LIPIDMAPS: LMST01120021
  KNApSAcK: C00003632
  NIKKAJI: J12.074J
